Reaction class: C1a-C8x:*-C8y:N4y-N4y; N1a-N5x:*-C8y:C8y-C8y; N5x-N4x:*-*:C8y+C8y-C8y+C8y
KEGG reaction class RC03198 (atom-type changes at the reaction centre, the different atoms and the matched atoms)

Substrate-product pairs
N1-Methylguanine in tRNA(Phe) / 4-Demethylwyosine in tRNA(Phe)

Reactions
N1-Methylguanine in tRNA(Phe) + Pyruvate + S-Adenosyl-L-methionine <=> 4-Demethylwyosine in tRNA(Phe) + L-Methionine + 5'-Deoxyadenosine + CO2 + H2O (R10552)
